Organism: Homo sapiens
Location: Membrane; Multi-pass membrane protein
General function: Involved in ion channel activity
Specific function: Mediates the voltage-dependent sodium ion permeability of excitable membranes. Assuming opened or closed conformations in response to the voltage difference across the membrane, the protein forms a sodium-selective channel through which Na(+) ions may pass in accordance with their electrochemical gradient. It is a tetrodotoxin-sensitive Na(+) channel isoform. Plays a role in pain mechanisms, especially in the development of inflammatory pain
Domains: Ion_trans (PF00520), Na_trans_assoc (PF06512)

Associated metabolites:
Sodium; Ranolazine (PMID 19077543, 11752352); Lidocaine (PMID 17430993, 19088384, 20585544); Zonisamide (PMID 20025128, 18433351, 20001433, 14704463, 19948168, 15511691, 19557119)

Gene Ontology:
Component: macromolecular complex; voltage-gated sodium channel complex; sodium channel complex; cation channel complex; ion channel complex; cell part; protein complex; membrane
Function: cation channel activity; voltage-gated sodium channel activity; sodium channel activity; transporter activity; ion channel activity; ion transmembrane transporter activity; substrate-specific transmembrane transporter activity; transmembrane transporter activity
Process: transmembrane transport; establishment of localization; monovalent inorganic cation transport; sodium ion transport; cation transport; ion transport; transport

References:
PMID 17924679, PMID 7720699, PMID 17167479, PMID 15302875, PMID 14985375, PMID 9169448, PMID 15178348, PMID 15385606, PMID 16216943, PMID 15958509, PMID 17145499, PMID 16702558

Protein: Sodium channel protein type 9 subunit alpha (gene SCN9A, UniProt Q15858, HMDBP09089, locus 2q24); also called Neuroendocrine sodium channel, PN1, Peripheral sodium channel 1, Sodium channel protein type IX subunit alpha, Voltage-gated sodium channel subunit alpha Nav1.7, hNE-Na